APP processing pathway and and domain organization of Beta-secretase
Spotlight on BACE: The secretases as targets for treatment in Alzheimer disease. Colin Dingwall. J Clin Invest. 2001 Nov 1;108(9):1243-1246. PMC209454, F1

APP processing pathway and and domain organization of β-secretase. (a) A schematic representation of the sequential cleavages of APP at the β- and γ- sites to generate β-amyloid. APP and β-secretase are both integral membrane proteins with type 1 orientation, γ-secretase is probably PS 1, a protein with eight TM domains (not shown). Recent data indicates that these three proteins assemble in conjunction with Nicastrin, a protein which interacts with PS1, in cholesterol rich microdomains in cellular membranes. (b) The amyloid domain of APP showing the mutations which are associated with early onset familial forms of AD, highlighting those which occur at the secretase cleavage sites. The beginning of the TM domain is shown. (c) Domain organization of β-secretase. The protein has a cleaved signal peptide, a prodomain and a catalytic domain in which the catalytic aspartic residues are located. The catalytic domain shows the 3 di-sulfide bridges characteristic of the pepsin family of aspartic proteinases and is glycosylated at 4 sites. The cytoplasmic tail contains a di-leucine endosomal retreival signal, cysteine residues which are palmitoylated and phosphorylation sites. The homolog, Asp1 (DRAP, BACE2) shows the same overall structural organization.
